Ortholog: flagellar biosynthesis protein FliR/FlhB
KEGG ortholog K13820
Symbol: fliR-flhB

[Pathways]
Flagellar assembly (map02040)

[Functional classification]
KEGG Orthology (KO) > Brite Hierarchies > Protein families: signaling and cellular processes > Secretion system
KEGG Orthology (KO) > Brite Hierarchies > Protein families: signaling and cellular processes > Bacterial motility proteins
Secretion system > Type III secretion system > Flagellar export apparatus
Bacterial motility proteins > Flagellar system > Flagellar assembly proteins > Type-III secretion

[Cross-references]
COG: COG1684 COG1377
TC: 3.A.6.2

[References]
Van Arnam JS et al. Analysis of an engineered Salmonella flagellar fusion protein, FliR-FlhB. J Bacteriol 186:2495-8 (2004) doi:10.1128/JB.186.8.2495-2498.2004
